UTP-C complex variant 1
Organism: Saccharomyces cerevisiae S288C
Complex Portal accession: CPX-772

A subcomplex of the 90S preribosome required for early processing of 18S rRNA and 40S ribosome formation.

Properties: A sub-unit of the small subunit (SSU) processome, a 2.2 MDa ribonucleoprotein complex involved in the processing, assembly and maturation of the SSU ribosome.

Gene Ontology: UTP-C complex (GO:0034456); protein serine/threonine kinase activity (GO:0004674); ribosomal small subunit assembly (GO:0000028)

Components:
CKA1 (Casein kinase II subunit alpha, UniProt P15790), 1 copy
CKA2 (Casein kinase II subunit alpha', UniProt P19454), 1 copy
RRP7 (Ribosomal RNA-processing protein 7, UniProt P25368)
CKB2 (Casein kinase II subunit beta', UniProt P38930), 1 copy
CKB1 (Casein kinase II subunit beta, UniProt P43639), 1 copy
UTP22 (U3 small nucleolar RNA-associated protein 22, UniProt P53254)

EC: 2.7.11.1
Rhea reactions: RHEA:46608, RHEA:17989
PDB structures: 4m5d
Evidence: biological system reconstruction evidence based on inference from background scientific knowledge used in manual assertion (ECO:0005547)
References: PMID 17515605